QCR2 (SGD:S000006395)
Organism: Saccharomyces cerevisiae S288C
Type: Gene Ontology causal activity model

Annotated activities:
- QCR2 acts in mitochondrial electron transport, ubiquinol to cytochrome c [direct assay: PMID 3028797]
- QCR2 acts in aerobic respiration [mutant phenotype: PMID 3028797]
Other statements:
- QCR2 (contributes to quinol-cytochrome-c reductase activity) [mutant phenotype: PMID 3028797]
- QCR2 (located in mitochondrial crista) [direct assay: PMID 19019989]
- QCR2 (located in mitochondrion) [high throughput direct assay: PMID 11914276]
- QCR2 (part of respiratory chain complex III) [direct assay: PMID 10873857]